MNXR178225: molybdopterin synthase sulfurtransferase

Reaction: a carboxy-adenylated [small subunit of molybdopterin synthase] + L-cysteine = L-alanine + a thiocarboxylated [small subunit of molybdopterin synthase] + AMP
Not balanced or not checked.
Compounds:
- a carboxy-adenylated [small subunit of molybdopterin synthase] (MNXM10882; metacycM:Carboxyadenylated-MPT-synthases), C14H18N7O9P*, charge -1, SMILES [*]NCC(=O)NCC(=O)OP(=O)([O-])OC[C@H]1O[C@@H](N2C=NC3=C(N)N=CN=C32)[C@H](O)[C@@H]1O
- L-cysteine (MNXM738068; chebi:35235), C3H7NO2S, charge 0, SMILES [NH3+][C@@H](CS)C(=O)[O-]
- L-alanine (MNXM1105732; chebi:57972), C3H7NO2, charge 0, SMILES C[C@H]([NH3+])C(=O)[O-]
- a thiocarboxylated [small subunit of molybdopterin synthase] (MNXM13032; metacycM:Thiocarboxylated-MPT-synthases), C4H7N2O2S*, charge 0, SMILES [*]NCC(=O)NCC(=O)S
- AMP (MNXM728294; chebi:456215), C10H12N5O7P, charge -2, SMILES NC1=NC=NC2=C1N=CN2[C@@H]1O[C@H](COP(=O)([O-])[O-])[C@@H](O)[C@H]1O
EC numbers: 2.8.1.7 (cysteine desulfurase)

The same reaction in each source database:
- ModelSEED rxn28193 (molybdopterin synthase sulfurtransferase; RXN-11362.c; molybdopterin synthase sulfurylase): L-Cysteine + Carboxyadenylated-MPT-synthases = AMP + L-Alanine + Thiocarboxylated-MPT-synthases
